Organism: Caldanaerobacter subterraneus subsp. tengcongensis (strain DSM 15242 / JCM 11007 / NBRC 100824 / MB4) (Thermoanaerobacter tengcongensis)

Sub-pathway: 1-deoxy-D-xylulose 5-phosphate from D-glyceraldehyde 3-phosphate and pyruvate
Step 1 of 1: 1-deoxy-D-xylulose-5-phosphate synthase, gene dxs (TTE1298), UniProt Q8RAC5, EC 2.2.1.7
  D-glyceraldehyde 3-phosphate + pyruvate + H(+) = 1-deoxy-D-xylulose 5-phosphate + CO2 [RHEA:12605]
  Cofactors: Mg(2+), thiamine diphosphate
  Function: Catalyzes the acyloin condensation reaction between C atoms 2 and 3 of pyruvate and glyceraldehyde 3-phosphate to yield 1-deoxy-D-xylulose-5-phosphate (DXP).
  Evidence for the pathway: by sequence model

Pathway: 1-deoxy-D-xylulose 5-phosphate biosynthesis (metabolic intermediate biosynthesis) in Caldanaerobacter subterraneus subsp. tengcongensis (strain DSM 15242 / JCM 11007 / NBRC 100824 / MB4) (Thermoanaerobacter tengcongensis).
